Complex: bZIP transcription factor complex, BATF2-MAFF
Organism: Homo sapiens
Complex Portal accession: CPX-7085
Also called: MAFF-BATF2 transcription factor complex
Assembly: Heterodimer

Transcription factor complex which binds to a specific DNA consensus sequence to regulate transcription. The DNA recognition sequence depends on the composition of the bZIP dimer with the complex either binding to the preferred region of one of the partners or to a novel bZIP cognate site.

Properties: Dimerization is mediated by the basic leucine-zipper (bZIP) 60-80 amino acid domain, consisting of a highly conserved DNA binding basic region and a more diversified leucine zipper dimerization region. The latter domain adopts an alpha helical structure where leucine, or leucine-like, side chains line up on the same side of the helix and interact with the alpha helix of the leucine zipper of the other family member to enable dimer formation. DNA binding specificity appears to be linked to low-affinity binding sites which guide transcription factors to their cognate target sites.

Gene Ontology: regulation of transcription by RNA polymerase II (GO:0006357); nucleus (GO:0005634); RNA polymerase II transcription regulatory region sequence-specific DNA binding (GO:0000977); DNA-binding transcription factor activity, RNA polymerase II-specific (GO:0000981); RNA polymerase II transcription regulator complex (GO:0090575)

Components:
BATF2 (Basic leucine zipper transcriptional factor ATF-like 2, UniProt Q8N1L9), 1 copy
MAFF (Transcription factor MafF, UniProt Q9ULX9), 1 copy

Evidence: physical interaction evidence used in manual assertion (ECO:0000353); intact:EBI-26589461
References: PMID 28186491, PMID 23661758